Organism: Francisella tularensis subsp. tularensis (strain WY96-3418)

Member: Glycerol-3-phosphate dehydrogenase [NAD(P)+], gene gpsA (FTW_1309), UniProt A4IYT2, EC 1.1.1.94
  dihydroxyacetone phosphate + NADH + H(+) => sn-glycerol 3-phosphate + NAD(+) [RHEA:11092]
  dihydroxyacetone phosphate + NADPH + H(+) => sn-glycerol 3-phosphate + NADP(+) [RHEA:11096]
  Location: Cytoplasm
  Evidence for the pathway: by sequence model

Pathway: glycerophospholipid metabolism (membrane lipid metabolism) in Francisella tularensis subsp. tularensis (strain WY96-3418).
